5,6beta-Epoxy-5beta-cholestane + H2O <=> 5alpha-Cholestan-5alpha,6beta-diol
KEGG reaction R04791

Equation
5,6beta-Epoxy-5beta-cholestane + H2O <=> 5alpha-Cholestan-5alpha,6beta-diol

Compounds
* H2O (C00001, H2O)
* 5,6beta-Epoxy-5beta-cholestane (C05417, C27H46O)
* 5alpha-Cholestan-5alpha,6beta-diol (C05424, C27H48O2)

Substrate-product pairs
* 5,6beta-Epoxy-5beta-cholestane / 5alpha-Cholestan-5alpha,6beta-diol (RC01215)

Enzymes
* (EC 3.3.2.-)
